Pathway figure: Research progress on the therapeutic effects of effective components of traditional Chinese medicine in the treatment of gastric cancer precursors through modulation of multiple signaling pathways
Paper: Research progress on the therapeutic effects of effective components of traditional Chinese medicine in the treatment of gastric cancer precursors through modulation of multiple signaling pathways. Lichao Han, et al. Front Oncol. 2025;15(NA). PMC12127168, F1
Automatic matches of the figure's words to Homo sapiens gene names (unchecked): HIF1A, EPAS1, HIF3A, PDC, VHL, PSMA1, PSMA2, PSMA3, PSMA4, PSMA5, PSMA6, PSMA7, PSMA8, PSMB1, PSMB10, PSMB2, PSMB3, PSMB4, PSMB5, PSMB6, PSMB7, PSMB8, PSMB9, PSMC1, PSMC2, PSMC3, PSMC4, PSMC5, PSMC6, PSMD1, PSMD10, PSMD11, PSMD12, PSMD13, PSMD14, PSMD2, PSMD3, PSMD4, PSMD5, PSMD6, PSMD7, PSMD8, PSMD9, PSME1, PSME2, PSME3, PSMF1, SEM1, USP5, ARNT, ARNT2, BMAL1, EP300, CREBBP, EIF4E, OPN1LW, PAG1, PCBP4

Caption: The interaction of key factors upstream and downstream in the HIF-1α signaling pathway
